Type: synthetic organic, approved drug

Targets:
5-HT1A receptor [HTR1A] (agonist, full agonist; pKi 6.6; human; PMID 10193663)
5-HT1B receptor [HTR1B] (agonist, partial agonist; pKi 7.7; human; PMID 10193663)
5-HT1D receptor [HTR1D] (agonist, full agonist; pKi 8.9; human; PMID 10193663)
5-ht1e receptor [HTR1E] (agonist, full agonist; pKi 7.7; human; PMID 10193663)
5-HT1F receptor [HTR1F] (agonist, full agonist; pKi 7.4-7.5; human; PMID 15900510, 10193663)

Ligand: zolmitriptan